MNXR180351: RXN0-723

Reaction: CTP + Reduced flavodoxin = dCTP + Oxidized flavodoxin + H2O
Not balanced or not checked.
Compounds:
- CTP (MNXM1103718; chebi:37563), C9H12N3O14P3, charge -4, SMILES NC1=NC(=O)N([C@@H]2O[C@H](COP(=O)([O-])OP(=O)([O-])OP(=O)([O-])[O-])[C@@H](O)[C@H]2O)C=C1
- Reduced flavodoxin (MNXM727504; seedM:cpd12173)
- dCTP (MNXM360; chebi:61481), C9H12N3O13P3, charge -4, SMILES NC1=NC(=O)N([C@H]2C[C@H](O)[C@@H](COP(=O)([O-])OP(=O)([O-])OP(=O)([O-])[O-])O2)C=C1
- Oxidized flavodoxin (MNXM727220; seedM:cpd12207)
- H2O (WATER; mnx:WATER), H2O, charge 0, SMILES [H]O[H]

The same reaction in each source database:
- ModelSEED rxn33635 (RXN0-723; rxn1438_g): CTP + 2 H+ + Reduced flavodoxin = H2O + dCTP + Oxidized flavodoxin
- ModelSEED rxn33636 (RXN0-723; rxn1438_m): CTP + 2 H+ + Reduced flavodoxin = H2O + dCTP + Oxidized flavodoxin
- ModelSEED rxn33638 (RXN0-723; rxn1438_c): CTP + 2 H+ + Reduced flavodoxin = H2O + dCTP + Oxidized flavodoxin
- ModelSEED rxn33649 (RXN0-723; rxn1438_p): CTP + 2 H+ + Reduced flavodoxin = H2O + dCTP + Oxidized flavodoxin
- ModelSEED rxn33650 (RXN0-723; rxn1438_v): CTP + 2 H+ + Reduced flavodoxin = H2O + dCTP + Oxidized flavodoxin
